NAF1 (SGD:S000005068)
Organism: Saccharomyces cerevisiae S288C
Type: Gene Ontology causal activity model

Annotated activities:
- NAF1 has RNA binding; input SNR36 [physical interaction: PMID 12515383]
- NAF1 acts in box H/ACA snoRNP assembly [physical interaction: PMID 12515383]
Other statements:
- NAF1 (located in nucleoplasm) [direct assay: PMID 12515383]
- NAF1 (located in nucleus) [direct assay: PMID 12515383]